EC 3.1.1.14: chlorophyllase (BRENDA) (part 4 of 5)
Reaction: Chlorophyll + H2O = phytol + chlorophyllide

Sharafi, E.; Farmani, J.; Parizi, A.; Dehestani, A. In search of engineered prokaryotic chlorophyllases a bioinformatics approach (2018), Biotechnol. Bioprocess Eng., 23, 507-524 .
Organisms: Acetobacter nitrogenifigens, Amycolatopsis jejuensis, Aquincola tertiaricarbonis, Bacillus licheniformis, Burkholderia mallei, Burkholderia multivorans, Burkholderia oklahomensis, Burkholderia oklahomensis C6786, Burkholderia thailandensis, Burkholderia thailandensis 34, Catenuloplanes japonicus, Enterobacter cloacae, Enterobacteriaceae bacterium, Enterobacteriaceae bacterium ATCC 29904, Ktedonobacter racemifer, Martelella mediterranea, Nocardia cerradoensis, Nocardia jiangxiensis, Nocardia otitidiscaviarum, Nocardia pneumoniae, Oscillatoria acuminata, Paenibacillus fonticola, Paenibacillus sp. FSL H8-457, Pseudoalteromonas piscicida, Pseudoalteromonas piscicida JCM 20779, Pseudorhizobium pelagicum, Rhodococcus erythropolis, Rhodococcus rhodnii, Saccharomonospora piscinae, Saccharothrix syringae, Salinispora pacifica, Serratia marcescens, Staphylococcus sp. TE8, Streptacidiphilus anmyonensis, Streptacidiphilus jeojiense, Streptacidiphilus melanogenes, Streptacidiphilus neutrinimicus, Streptacidiphilus oryzae, Streptomyces achromogenes, Streptomyces alboviridis, Streptomyces californicus, Streptomyces cellulosae, Streptomyces collinus, Streptomyces galbus, Streptomyces mutabilis, Streptomyces olindensis, Streptomyces vinaceus, Streptomyces xiaopingdaonensis, Streptomyces xylophagus, Thalassospira australica, Yersinia aldovae, Yersinia aldovae 670-83, Yersinia enterocolitica, Yersinia pestis, Yersinia pseudotuberculosis, Yersinia pseudotuberculosis PA3606, Amycolatopsis japonica, Amycolatopsis mediterranei, Amycolatopsis mediterranei U-32, Amycolatopsis orientalis, Amycolatopsis rifamycinica, Bacillus mycoides, Burkholderia cenocepacia, Burkholderia gladioli, Chamaesiphon minutus, Corynebacterium sp., Corynebacterium sp. ATCC 6931, Curtobacterium flaccumfaciens, Curtobacterium flaccumfaciens UCD-AKU, Elstera litoralis, Flavobacterium sp., Francisella philomiragia, Francisella philomiragia ATCC 25015, Gloeobacter kilaueensis, Gloeobacter kilaueensis JS1, Gordonia polyisoprenivorans, Gynuella sunshinyii, Hoeflea sp. BAL378, Kibdelosporangium sp. MJ126-NF4, Kitasatospora aureofaciens, Kutzneria albida, Kutzneria albida DSM 43870, Lentzea aerocolonigenes, Lentzea albidocapillata, Microbispora rosea, Micromonospora aurantiaca, Micromonospora aurantiaca DSM 43813, Micromonospora carbonacea, Micromonospora maris, Micromonospora maris AB-18-032, Mycobacteroides abscessus, Mycobacteroides abscessus ATCC 19977, Mycobacteroides abscessus CIP 104536, Mycobacteroides abscessus DSM 44196, Mycobacteroides abscessus JCM 13569, Mycobacteroides abscessus NCTC 13031, Mycobacteroides abscessus TMC 1543, Nakamurella multipartita, Nakamurella multipartita ATCC 700099, Nakamurella multipartita CIP 104796, Nakamurella multipartita DSM 44233, Nakamurella multipartita JCM 9543, Nakamurella multipartita NBRC 105858, Nakamurella multipartita Y-104, Nocardia brasiliensis, Nocardia brasiliensis ATCC 700358, Nocardia vulneris, Nostoc sp. PCC 7524, Paenibacillus macerans, Priestia megaterium, Priestia megaterium ATCC 14581, Priestia megaterium NBRC 15308, Pseudomonas aeruginosa, Rhodococcus qingshengii, Rhodococcus rhodochrous, Rhodococcus rhodochrous KG-21, Salinispora arenicola, Salinispora arenicola CNS-205, Scytonema tolypothrichoides, Sorangium cellulosum, Sphingomonas paucimobilis, Streptomonospora alba, Streptomyces albulus, Streptomyces albulus PD-1, Streptomyces albus, Streptomyces avermitilis, Streptomyces avermitilis ATCC 31267, Streptomyces avermitilis DSM 46492, Streptomyces avermitilis JCM 5070, Streptomyces avermitilis MA-4680, Streptomyces avermitilis NBRC 14893, Streptomyces avermitilis NCIMB 12804, Streptomyces avermitilis NRRL 8165, Streptomyces cyaneogriseus subsp. noncyanogenus, Streptomyces griseoaurantiacus, Streptomyces griseoaurantiacus M045, Streptomyces griseus subsp. griseus, Streptomyces lydicus, Streptomyces natalensis, Streptomyces natalensis ATCC 27448, Streptomyces olivaceus, Streptomyces pluripotens, Streptomyces rimosus subsp. rimosus, Streptomyces scopuliridis, Streptomyces scopuliridis RB72, Streptomyces sp. 150FB, Streptomyces varsoviensis, Streptomyces violaceusniger, Thermobacillus composti, Thermobacillus composti DSM 18247, Thermobacillus composti JCM 13945, Thermobacillus composti KWC4, Treponema phagedenis, Treponema phagedenis F0421, Yersinia frederiksenii, Yersinia frederiksenii Y225, Yersinia intermedia, Yersinia kristensenii
Function: bioinformatics evaluation of bacterial chlorophyllases, overview [Enterobacter cloacae, Serratia marcescens, Bacillus licheniformis, Yersinia pseudotuberculosis, Rhodococcus rhodnii, Rhodococcus erythropolis, Yersinia pestis, Streptomyces achromogenes, Streptomyces californicus, Burkholderia gladioli, Kitasatospora aureofaciens, Streptomyces galbus, Yersinia enterocolitica, Nocardia otitidiscaviarum, Streptomyces collinus, Burkholderia mallei, Streptomyces alboviridis, Streptomyces vinaceus, Burkholderia thailandensis, Yersinia aldovae, Burkholderia multivorans, Oscillatoria acuminata, Amycolatopsis rifamycinica, Micromonospora carbonacea, Micromonospora aurantiaca, Micromonospora maris, Streptomyces rimosus subsp. rimosus, Streptomyces pluripotens, Streptomyces varsoviensis, Streptomyces lydicus, Salinispora arenicola, Amycolatopsis japonica, Kutzneria albida, Streptomyces avermitilis, Streptomyces scopuliridis, Sorangium cellulosum, Streptomyces griseus subsp. griseus, Lentzea albidocapillata, Lentzea aerocolonigenes, Amycolatopsis orientalis, Streptomyces olindensis, Streptomyces cyaneogriseus subsp. noncyanogenus, Streptomyces albulus, Pseudomonas aeruginosa, Yersinia intermedia, Thermobacillus composti, Bacillus mycoides, Priestia megaterium, Treponema phagedenis, Corynebacterium sp., Burkholderia cenocepacia, Yersinia frederiksenii, Yersinia kristensenii, Nakamurella multipartita, Francisella philomiragia, Nostoc sp. PCC 7524, Scytonema tolypothrichoides, Gloeobacter kilaueensis, Chamaesiphon minutus, Streptomyces sp. 150FB, Gordonia polyisoprenivorans, Streptomyces griseoaurantiacus, Streptomyces olivaceus, Streptomonospora alba, Rhodococcus rhodochrous, Rhodococcus qingshengii, Streptomyces albus, Microbispora rosea, Streptomyces natalensis, Mycobacteroides abscessus, Sphingomonas paucimobilis, Paenibacillus macerans, Curtobacterium flaccumfaciens, Nocardia brasiliensis, Nocardia vulneris, Kibdelosporangium sp. MJ126-NF4, Streptomyces violaceusniger, Gynuella sunshinyii, Elstera litoralis, Flavobacterium sp., Hoeflea sp. BAL378, Amycolatopsis mediterranei, Catenuloplanes japonicus, Acetobacter nitrogenifigens, Salinispora pacifica, Ktedonobacter racemifer, Streptacidiphilus anmyonensis, Streptomyces cellulosae, Streptomyces mutabilis, Streptacidiphilus neutrinimicus, Streptacidiphilus melanogenes, Burkholderia oklahomensis, Enterobacteriaceae bacterium, Pseudoalteromonas piscicida, Streptacidiphilus jeojiense, Streptacidiphilus oryzae, Streptomyces xiaopingdaonensis, Pseudorhizobium pelagicum, Nocardia jiangxiensis, Paenibacillus sp. FSL H8-457, Streptomyces xylophagus, Staphylococcus sp. TE8, Amycolatopsis jejuensis, Nocardia pneumoniae, Nocardia cerradoensis, Saccharomonospora piscinae, Paenibacillus fonticola, Thalassospira australica, Martelella mediterranea, Aquincola tertiaricarbonis, Saccharothrix syringae]; physiological function (chlorophyllase activity involves degradation of chlorophyll and disintegration of the photosynthetic apparatus. The chlorophyllase enzyme catalyzes the hydrolysis of the ester bond in the chlorophyll molecule leading to production of chlorophyllide and phytol) [Enterobacter cloacae, Serratia marcescens, Bacillus licheniformis, Yersinia pseudotuberculosis, Rhodococcus rhodnii, Rhodococcus erythropolis, Yersinia pestis, Streptomyces achromogenes, Streptomyces californicus, Burkholderia gladioli, Kitasatospora aureofaciens, Streptomyces galbus, Yersinia enterocolitica, Nocardia otitidiscaviarum, Streptomyces collinus, Burkholderia mallei, Streptomyces alboviridis, Streptomyces vinaceus, Burkholderia thailandensis, Yersinia aldovae, Burkholderia multivorans, Oscillatoria acuminata, Amycolatopsis rifamycinica, Micromonospora carbonacea, Micromonospora aurantiaca, Micromonospora maris, Streptomyces rimosus subsp. rimosus, Streptomyces pluripotens, Streptomyces varsoviensis, Streptomyces lydicus, Salinispora arenicola, Amycolatopsis japonica, Kutzneria albida, Streptomyces avermitilis, Streptomyces scopuliridis, Sorangium cellulosum, Streptomyces griseus subsp. griseus, Lentzea albidocapillata, Lentzea aerocolonigenes, Amycolatopsis orientalis, Streptomyces olindensis, Streptomyces cyaneogriseus subsp. noncyanogenus, Streptomyces albulus, Pseudomonas aeruginosa, Yersinia intermedia, Thermobacillus composti, Bacillus mycoides, Priestia megaterium, Treponema phagedenis, Corynebacterium sp., Burkholderia cenocepacia, Yersinia frederiksenii, Yersinia kristensenii, Nakamurella multipartita, Francisella philomiragia, Nostoc sp. PCC 7524, Scytonema tolypothrichoides, Gloeobacter kilaueensis, Chamaesiphon minutus, Streptomyces sp. 150FB, Gordonia polyisoprenivorans, Streptomyces griseoaurantiacus, Streptomyces olivaceus, Streptomonospora alba, Rhodococcus rhodochrous, Rhodococcus qingshengii, Streptomyces albus, Microbispora rosea, Streptomyces natalensis, Mycobacteroides abscessus, Sphingomonas paucimobilis, Paenibacillus macerans, Curtobacterium flaccumfaciens, Nocardia brasiliensis, Nocardia vulneris, Kibdelosporangium sp. MJ126-NF4, Streptomyces violaceusniger, Gynuella sunshinyii, Elstera litoralis, Flavobacterium sp., Hoeflea sp. BAL378, Amycolatopsis mediterranei, Catenuloplanes japonicus, Acetobacter nitrogenifigens, Salinispora pacifica, Ktedonobacter racemifer, Streptacidiphilus anmyonensis, Streptomyces cellulosae, Streptomyces mutabilis, Streptacidiphilus neutrinimicus, Streptacidiphilus melanogenes, Burkholderia oklahomensis, Enterobacteriaceae bacterium, Pseudoalteromonas piscicida, Streptacidiphilus jeojiense, Streptacidiphilus oryzae, Streptomyces xiaopingdaonensis, Pseudorhizobium pelagicum, Nocardia jiangxiensis, Paenibacillus sp. FSL H8-457, Streptomyces xylophagus, Staphylococcus sp. TE8, Amycolatopsis jejuensis, Nocardia pneumoniae, Nocardia cerradoensis, Saccharomonospora piscinae, Paenibacillus fonticola, Thalassospira australica, Martelella mediterranea, Aquincola tertiaricarbonis, Saccharothrix syringae]
Localisation: cell membrane [Oscillatoria acuminata, Streptomyces albulus, Nostoc sp. PCC 7524, Scytonema tolypothrichoides, Gloeobacter kilaueensis, Chamaesiphon minutus, Streptomyces sp. 150FB, Streptacidiphilus oryzae, Streptomyces xylophagus, Nocardia cerradoensis, Martelella mediterranea]; cytoplasm [Enterobacter cloacae, Yersinia pseudotuberculosis, Yersinia pestis, Yersinia enterocolitica, Nocardia otitidiscaviarum, Burkholderia mallei, Streptomyces vinaceus, Amycolatopsis japonica, Lentzea albidocapillata, Amycolatopsis orientalis, Bacillus mycoides, Priestia megaterium, Treponema phagedenis, Corynebacterium sp., Yersinia frederiksenii, Yersinia kristensenii, Gordonia polyisoprenivorans, Streptomyces griseoaurantiacus, Streptomyces olivaceus, Streptomonospora alba, Sphingomonas paucimobilis, Curtobacterium flaccumfaciens, Nocardia vulneris, Acetobacter nitrogenifigens, Burkholderia oklahomensis, Streptacidiphilus jeojiense, Thalassospira australica]; extracellular [Rhodococcus qingshengii, Pseudoalteromonas piscicida]; inner membrane [Burkholderia gladioli, Yersinia aldovae, Micromonospora carbonacea, Thermobacillus composti, Nakamurella multipartita, Amycolatopsis mediterranei]; outer membrane [Francisella philomiragia, Salinispora pacifica]; periplasm [Serratia marcescens, Bacillus licheniformis, Rhodococcus rhodnii, Rhodococcus erythropolis, Streptomyces achromogenes, Streptomyces californicus, Kitasatospora aureofaciens, Streptomyces galbus, Streptomyces collinus, Streptomyces alboviridis, Burkholderia thailandensis, Burkholderia multivorans, Amycolatopsis rifamycinica, Micromonospora aurantiaca, Micromonospora maris, Streptomyces rimosus subsp. rimosus, Streptomyces pluripotens, Streptomyces varsoviensis, Streptomyces lydicus, Salinispora arenicola, Amycolatopsis japonica, Kutzneria albida, Streptomyces avermitilis, Streptomyces scopuliridis, Sorangium cellulosum, Streptomyces griseus subsp. griseus, Lentzea aerocolonigenes, Streptomyces olindensis, Streptomyces cyaneogriseus subsp. noncyanogenus, Pseudomonas aeruginosa, Yersinia intermedia, Burkholderia cenocepacia, Rhodococcus rhodochrous, Streptomyces albus, Microbispora rosea, Streptomyces natalensis, Mycobacteroides abscessus, Paenibacillus macerans, Nocardia brasiliensis, Kibdelosporangium sp. MJ126-NF4, Streptomyces violaceusniger, Gynuella sunshinyii, Elstera litoralis, Flavobacterium sp., Hoeflea sp. BAL378, Catenuloplanes japonicus, Ktedonobacter racemifer, Streptacidiphilus anmyonensis, Streptomyces cellulosae, Streptomyces mutabilis, Streptacidiphilus neutrinimicus, Streptacidiphilus melanogenes, Enterobacteriaceae bacterium, Streptomyces xiaopingdaonensis, Pseudorhizobium pelagicum, Nocardia jiangxiensis, Paenibacillus sp. FSL H8-457, Staphylococcus sp. TE8, Amycolatopsis jejuensis, Nocardia pneumoniae, Saccharomonospora piscinae, Paenibacillus fonticola, Aquincola tertiaricarbonis, Saccharothrix syringae]
Post-translational modification: glycoprotein (the enzyme sequence contains 1 glycosylation site at position 138) [Paenibacillus fonticola]; glycoprotein (the enzyme sequence contains 1 glycosylation site at position 139) [Yersinia pseudotuberculosis, Oscillatoria acuminata, Streptomyces cyaneogriseus subsp. noncyanogenus]; glycoprotein (the enzyme sequence contains 1 glycosylation site at position 14) [Gynuella sunshinyii]; glycoprotein (the enzyme sequence contains 1 glycosylation site at position 169) [Streptomyces cellulosae]; glycoprotein (the enzyme sequence contains 1 glycosylation site at position 195) [Staphylococcus sp. TE8]; glycoprotein (the enzyme sequence contains 1 glycosylation site at position 196) [Streptomyces xiaopingdaonensis]; glycoprotein (the enzyme sequence contains 1 glycosylation site at position 198) [Streptomyces lydicus]; glycoprotein (the enzyme sequence contains 1 glycosylation site at position 200) [Mycobacteroides abscessus]; glycoprotein (the enzyme sequence contains 1 glycosylation site at position 202) [Burkholderia gladioli, Thalassospira australica]; glycoprotein (the enzyme sequence contains 1 glycosylation site at position 211) [Enterobacter cloacae]; glycoprotein (the enzyme sequence contains 1 glycosylation site at position 212) [Bacillus mycoides]; glycoprotein (the enzyme sequence contains 1 glycosylation site at position 225) [Burkholderia cenocepacia]; glycoprotein (the enzyme sequence contains 1 glycosylation site at position 239) [Streptacidiphilus jeojiense]; glycoprotein (the enzyme sequence contains 1 glycosylation site at position 240) [Enterobacteriaceae bacterium]; glycoprotein (the enzyme sequence contains 1 glycosylation site at position 247) [Aquincola tertiaricarbonis]; glycoprotein (the enzyme sequence contains 1 glycosylation site at position 248) [Saccharothrix syringae]; glycoprotein (the enzyme sequence contains 1 glycosylation site at position 255) [Microbispora rosea]; glycoprotein (the enzyme sequence contains 1 glycosylation site at position 287) [Micromonospora maris]; glycoprotein (the enzyme sequence contains 1 glycosylation site at position 288) [Scytonema tolypothrichoides]; glycoprotein (the enzyme sequence contains 1 glycosylation site at position 291) [Sphingomonas paucimobilis]; glycoprotein (the enzyme sequence contains 1 glycosylation site at position 335) [Nostoc sp. PCC 7524]; glycoprotein (the enzyme sequence contains 1 glycosylation site at position 45) [Nocardia brasiliensis]; glycoprotein (the enzyme sequence contains 1 glycosylation site at position 56) [Kitasatospora aureofaciens, Salinispora pacifica]; glycoprotein (the enzyme sequence contains 1 glycosylation site at position 60) [Streptomyces albulus]; glycoprotein (the enzyme sequence contains 1 glycosylation site at position 61) [Streptomyces collinus]; glycoprotein (the enzyme sequence contains 1 glycosylation site at position 62) [Streptomyces olindensis]; glycoprotein (the enzyme sequence contains 1 glycosylation site at position 64) [Streptomyces pluripotens]; glycoprotein (the enzyme sequence contains 2 glycosylation sites at positions 116 and 225) [Burkholderia multivorans]; glycoprotein (the enzyme sequence contains 2 glycosylation sites at positions 119 and 375) [Gloeobacter kilaueensis]; glycoprotein (the enzyme sequence contains 2 glycosylation sites at positions 133 and 193) [Serratia marcescens]; glycoprotein (the enzyme sequence contains 2 glycosylation sites at positions 145 and 319) [Chamaesiphon minutus]; glycoprotein (the enzyme sequence contains 2 glycosylation sites at positions 192 and 289) [Paenibacillus sp. FSL H8-457]; glycoprotein (the enzyme sequence contains 2 glycosylation sites at positions 195 and 260) [Saccharomonospora piscinae]; glycoprotein (the enzyme sequence contains 2 glycosylation sites at positions 197 and 252) [Paenibacillus macerans]; glycoprotein (the enzyme sequence contains 2 glycosylation sites at positions 201 and 261) [Bacillus licheniformis]
Post-translational modification: glycoprotein (the enzyme sequence contains 2 glycosylation sites at positions 5 and 239) [Nocardia pneumoniae]; glycoprotein (the enzyme sequence contains 2 glycosylation sites at positions 61 and 198) [Streptomyces avermitilis]; glycoprotein (the enzyme sequence contains 3 glycosylation sites at position 153, 217, and 257) [Flavobacterium sp.]; glycoprotein (the enzyme sequence contains 3 glycosylation sites at positions 17, 194, and 298) [Elstera litoralis]; glycoprotein (the enzyme sequence contains 3 glycosylation sites at positions 189, 239,and 289) [Streptacidiphilus oryzae]; glycoprotein (the enzyme sequence contains 3 glycosylation sites at positions 61, 106, and 144) [Priestia megaterium]; glycoprotein (the enzyme sequence contains 3 glycosylation sites at positions 61, 135, and 198) [Kutzneria albida]; glycoprotein (the enzyme sequence contains 3 glycosylation sites at positions 76, 137, and 321) [Treponema phagedenis]; glycoprotein (the enzyme sequence contains 3 glycosylation sites at positions 78, 155, and 224) [Pseudoalteromonas piscicida]; glycoprotein (the enzyme sequence contains 4 glycosylation sites at positions 12, 245, 319, and 354) [Thermobacillus composti]; glycoprotein (the enzyme sequence contains 4 glycosylation sites at positions 31, 90, 91, and 239) [Yersinia intermedia]; glycoprotein (the enzyme sequence contains 6 glycosylation sites at positions 29, 39, 57, 75, 100, and 253) [Francisella philomiragia]; glycoprotein (the enzyme sequence contains 6 glycosylation sites at positions 31, 96, 176, 260, 330, and 369) [Streptomyces griseus subsp. griseus, Streptomyces albus]; glycoprotein (the enzyme sequence contains 7 glycosylation sites at positions 76, 108, 334, 371, 379, 385, and 398) [Yersinia aldovae]; no glycoprotein [Rhodococcus rhodnii, Rhodococcus erythropolis, Streptomyces californicus, Streptomyces galbus, Streptomyces alboviridis, Streptomyces vinaceus, Streptomyces sp. 150FB, Gordonia polyisoprenivorans, Streptomyces griseoaurantiacus, Streptomyces olivaceus, Streptomonospora alba, Rhodococcus rhodochrous, Rhodococcus qingshengii, Streptomyces natalensis, Curtobacterium flaccumfaciens, Pseudorhizobium pelagicum, Nocardia jiangxiensis, Streptomyces xylophagus, Amycolatopsis jejuensis]; no glycoprotein (the enzyme sequence contains no glycosylation site) [Yersinia pestis, Streptomyces achromogenes, Yersinia enterocolitica, Nocardia otitidiscaviarum, Burkholderia mallei, Burkholderia thailandensis, Amycolatopsis rifamycinica, Micromonospora carbonacea, Micromonospora aurantiaca, Streptomyces rimosus subsp. rimosus, Streptomyces varsoviensis, Salinispora arenicola, Amycolatopsis japonica, Streptomyces scopuliridis, Sorangium cellulosum, Lentzea albidocapillata, Lentzea aerocolonigenes, Amycolatopsis orientalis, Pseudomonas aeruginosa, Corynebacterium sp., Yersinia frederiksenii, Yersinia kristensenii, Nakamurella multipartita, Nocardia vulneris, Kibdelosporangium sp. MJ126-NF4, Hoeflea sp. BAL378, Amycolatopsis mediterranei, Catenuloplanes japonicus, Acetobacter nitrogenifigens, Ktedonobacter racemifer, Streptacidiphilus anmyonensis, Streptomyces mutabilis, Streptacidiphilus neutrinimicus, Streptacidiphilus melanogenes, Burkholderia oklahomensis, Nocardia cerradoensis, Martelella mediterranea]
Subunits: x * 24127, sequence calculation [Nakamurella multipartita]; x * 26218, sequence calculation [Bacillus mycoides]; x * 26258, sequence calculation [Enterobacter cloacae]; x * 29549, sequence calculation [Francisella philomiragia]; x * 30035, sequence calculation [Streptomyces californicus]; x * 30212, sequence calculation [Corynebacterium sp.]; x * 30416, sequence calculation [Bacillus licheniformis]; x * 31368, sequence calculation [Yersinia frederiksenii, Yersinia kristensenii]; x * 31419, sequence calculation [Yersinia enterocolitica]; x * 31448, sequence calculation [Streptomyces olivaceus]; x * 31526, sequence calculation [Streptomyces alboviridis]; x * 31549, sequence calculation [Lentzea albidocapillata]; x * 31554, sequence calculation [Lentzea aerocolonigenes]; x * 31620, sequence calculation [Burkholderia thailandensis]; x * 31662, sequence calculation [Burkholderia mallei]; x * 31747, sequence calculation [Amycolatopsis jejuensis]; x * 31785, sequence calculation [Streptomyces vinaceus]; x * 31935, sequence calculation [Burkholderia multivorans]; x * 31956, sequence calculation [Burkholderia cenocepacia]; x * 31991, sequence calculation [Nocardia cerradoensis]; x * 32020, sequence calculation [Pseudorhizobium pelagicum]; x * 32058, sequence calculation [Yersinia pseudotuberculosis]; x * 32079, sequence calculation [Rhodococcus rhodnii]; x * 32081, sequence calculation [Yersinia pestis]; x * 32206, sequence calculation [Sphingomonas paucimobilis]; x * 32255, sequence calculation [Nocardia otitidiscaviarum]; x * 32295, sequence calculation [Catenuloplanes japonicus]; x * 32346, sequence calculation [Streptomyces xylophagus]; x * 32633, sequence calculation [Salinispora pacifica]; x * 32672, sequence calculation [Streptomyces achromogenes]; x * 32705, sequence calculation [Amycolatopsis japonica]; x * 32767, sequence calculation [Kitasatospora aureofaciens]; x * 32798, sequence calculation [Paenibacillus macerans]; x * 32799, sequence calculation [Microbispora rosea]; x * 32922, sequence calculation [Acetobacter nitrogenifigens]; x * 32935, sequence calculation [Streptomyces xiaopingdaonensis]; x * 33011, sequence calculation [Micromonospora aurantiaca]; x * 33079, sequence calculation [Streptomyces natalensis]; x * 33110, sequence calculation [Amycolatopsis orientalis]; x * 33124, sequence calculation [Streptomyces mutabilis]; x * 33125, sequence calculation [Streptomyces albulus]; x * 33145, sequence calculation [Streptomyces cyaneogriseus subsp. noncyanogenus]; x * 33169, sequence calculation [Nocardia vulneris]; x * 33237, sequence calculation [Nocardia jiangxiensis]; x * 33252, sequence calculation [Mycobacteroides abscessus]; x * 33281, sequence calculation [Streptacidiphilus oryzae]; x * 33303, sequence calculation [Streptomyces albus]; x * 33332, sequence calculation [Gordonia polyisoprenivorans]; x * 33352, sequence calculation [Saccharomonospora piscinae]; x * 33355, sequence calculation [Aquincola tertiaricarbonis]; x * 33357, sequence calculation [Ktedonobacter racemifer]; x * 33360, sequence calculation [Curtobacterium flaccumfaciens]; x * 33394, sequence calculation [Rhodococcus rhodochrous]; x * 33395, sequence calculation [Streptomyces galbus]; x * 33407, sequence calculation [Streptomyces violaceusniger]; x * 33418, sequence calculation [Streptomyces griseus subsp. griseus]; x * 33429, sequence calculation [Kibdelosporangium sp. MJ126-NF4]; x * 33434, sequence calculation [Priestia megaterium]; x * 33453, sequence calculation [Streptomyces collinus]; x * 33481, sequence calculation [Nocardia pneumoniae]; x * 33485, sequence calculation [Streptomyces rimosus subsp. rimosus]; x * 33486, sequence calculation [Micromonospora carbonacea]; x * 33506, sequence calculation [Streptacidiphilus jeojiense]; x * 33509, sequence calculation [Streptomyces sp. 150FB]; x * 33520, sequence calculation [Flavobacterium sp.]; x * 33538, sequence calculation [Streptomyces cellulosae]; x * 33613, sequence calculation [Streptomonospora alba]
Subunits: x * 33625, sequence calculation [Streptomyces griseoaurantiacus]; x * 33648, sequence calculation [Rhodococcus erythropolis, Streptomyces olindensis]; x * 33666, sequence calculation [Streptomyces varsoviensis, Rhodococcus qingshengii]; x * 33704, sequence calculation [Micromonospora maris, Nocardia brasiliensis]; x * 33714, sequence calculation [Streptomyces lydicus]; x * 33731, sequence calculation [Kutzneria albida]; x * 33743, sequence calculation [Streptomyces avermitilis]; x * 33744, sequence calculation [Streptomyces scopuliridis]; x * 33759, sequence calculation [Streptacidiphilus melanogenes]; x * 33821, sequence calculation [Amycolatopsis rifamycinica]; x * 33824, sequence calculation [Hoeflea sp. BAL378]; x * 33865, sequence calculation [Paenibacillus sp. FSL H8-457]; x * 34124, sequence calculation [Martelella mediterranea]; x * 34148, sequence calculation [Paenibacillus fonticola]; x * 34279, sequence calculation [Streptomyces pluripotens]; x * 34330, sequence calculation [Streptacidiphilus neutrinimicus]; x * 34364, sequence calculation [Elstera litoralis]; x * 34382, sequence calculation [Thalassospira australica]; x * 34464, sequence calculation [Pseudoalteromonas piscicida]; x * 34534, sequence calculation [Gynuella sunshinyii]; x * 34542, sequence calculation [Streptacidiphilus anmyonensis]; x * 34636, sequence calculation [Staphylococcus sp. TE8]; x * 34638, sequence calculation [Saccharothrix syringae]; x * 34783, sequence calculation [Oscillatoria acuminata]; x * 34825, sequence calculation [Salinispora arenicola]; x * 34900, sequence calculation [Sorangium cellulosum]; x * 35355, sequence calculation [Amycolatopsis mediterranei]; x * 35422, sequence calculation [Burkholderia gladioli]; x * 36325, sequence calculation [Enterobacteriaceae bacterium]; x * 36861, sequence calculation [Serratia marcescens]; x * 37315, sequence calculation [Treponema phagedenis]; x * 37634, sequence calculation [Yersinia intermedia]; x * 37723, sequence calculation [Chamaesiphon minutus]; x * 38001, sequence calculation [Nostoc sp. PCC 7524, Burkholderia oklahomensis]; x * 38260, sequence calculation [Scytonema tolypothrichoides]; x * 39343, sequence calculation [Pseudomonas aeruginosa]; x * 40511, sequence calculation [Gloeobacter kilaueensis]; x * 53975, sequence calculation [Yersinia aldovae]; x * 82490, sequence calculation [Thermobacillus composti]
pI: 4.5-7 (sequence calculation) [Mycobacteroides abscessus]; 4.55 (sequence calculation) [Oscillatoria acuminata, Nostoc sp. PCC 7524]; 4.59 (sequence calculation) [Streptomyces violaceusniger]; 4.63 (sequence calculation) [Corynebacterium sp.]; 4.71 (sequence calculation) [Chamaesiphon minutus]; 4.79 (sequence calculation) [Nocardia cerradoensis]; 4.8 (sequence calculation) [Streptomyces californicus, Amycolatopsis jejuensis]; 4.82 (sequence calculation) [Kibdelosporangium sp. MJ126-NF4]; 4.84 (sequence calculation) [Rhodococcus rhodnii]; 4.87 (sequence calculation) [Kutzneria albida]; 4.9 (sequence calculation) [Pseudorhizobium pelagicum]; 4.91 (sequence calculation) [Streptomyces scopuliridis]; 4.94 (sequence calculation) [Rhodococcus erythropolis, Amycolatopsis orientalis, Rhodococcus qingshengii]; 4.96 (sequence calculation) [Streptomyces lydicus, Streptomyces natalensis]; 4.97 (sequence calculation) [Streptomyces vinaceus]; 5 (sequence calculation) [Streptomyces rimosus subsp. rimosus, Curtobacterium flaccumfaciens]; 5.02 (sequence calculation) [Nocardia otitidiscaviarum, Rhodococcus rhodochrous, Saccharomonospora piscinae]; 5.03 (sequence calculation) [Scytonema tolypothrichoides, Streptomyces xylophagus]; 5.04 (sequence calculation) [Nocardia jiangxiensis]; 5.05 (sequence calculation) [Gordonia polyisoprenivorans, Streptomyces olivaceus]; 5.07 (sequence calculation) [Streptomyces avermitilis, Streptomyces albulus]; 5.08 (sequence calculation) [Streptomyces varsoviensis]; 5.09 (sequence calculation) [Lentzea aerocolonigenes]; 5.16 (sequence calculation) [Nocardia vulneris, Streptacidiphilus anmyonensis]; 5.17 (sequence calculation) [Amycolatopsis mediterranei]; 5.18 (sequence calculation) [Microbispora rosea]; 5.19 (sequence calculation) [Nocardia brasiliensis]; 5.2 (sequence calculation) [Streptomyces alboviridis, Streptomyces pluripotens]; 5.21 (sequence calculation) [Streptomyces xiaopingdaonensis]; 5.23 (sequence calculation) [Streptomyces cyaneogriseus subsp. noncyanogenus]; 5.24 (sequence calculation) [Gynuella sunshinyii]; 5.25 (sequence calculation) [Staphylococcus sp. TE8]; 5.26 (sequence calculation) [Streptomyces mutabilis]; 5.29 (sequence calculation) [Streptomyces griseus subsp. griseus]; 5.31 (sequence calculation) [Streptacidiphilus melanogenes]; 5.33 (sequence calculation) [Paenibacillus macerans]; 5.34 (sequence calculation) [Hoeflea sp. BAL378]; 5.36 (sequence calculation) [Streptomyces griseoaurantiacus, Saccharothrix syringae]; 5.37 (sequence calculation) [Lentzea albidocapillata]; 5.38 (sequence calculation) [Priestia megaterium]; 5.4 (sequence calculation) [Burkholderia oklahomensis, Paenibacillus fonticola]; 5.42 (sequence calculation) [Thermobacillus composti, Streptomonospora alba]; 5.43 (sequence calculation) [Nocardia pneumoniae]; 5.44 (sequence calculation) [Streptomyces collinus]; 5.46 (sequence calculation) [Catenuloplanes japonicus, Streptacidiphilus neutrinimicus]; 5.47 (sequence calculation) [Salinispora arenicola]; 5.5 (sequence calculation) [Salinispora pacifica, Martelella mediterranea]; 5.51 (sequence calculation) [Streptomyces achromogenes]; 5.53 (sequence calculation) [Amycolatopsis japonica, Streptomyces cellulosae]; 5.56 (sequence calculation) [Yersinia frederiksenii, Yersinia kristensenii, Flavobacterium sp.]; 5.58 (sequence calculation) [Streptacidiphilus oryzae]; 5.6 (sequence calculation) [Elstera litoralis]; 5.64 (sequence calculation) [Kitasatospora aureofaciens]; 5.72 (sequence calculation) [Ktedonobacter racemifer]; 5.73 (sequence calculation) [Amycolatopsis rifamycinica, Paenibacillus sp. FSL H8-457]; 5.76 (sequence calculation) [Enterobacter cloacae, Yersinia enterocolitica]; 5.78 (sequence calculation) [Pseudoalteromonas piscicida]; 5.82 (sequence calculation) [Streptomyces olindensis, Thalassospira australica]; 5.83 (sequence calculation) [Sphingomonas paucimobilis]; 5.91 (sequence calculation) [Bacillus licheniformis, Streptomyces albus]; 5.92 (sequence calculation) [Streptomyces galbus]
pI: 5.93 (sequence calculation) [Streptacidiphilus jeojiense]; 5.96 (sequence calculation) [Aquincola tertiaricarbonis]; 6.05 (sequence calculation) [Acetobacter nitrogenifigens]; 6.08 (sequence calculation) [Yersinia pseudotuberculosis]; 6.12 (sequence calculation) [Yersinia pestis]; 6.13 (sequence calculation) [Burkholderia multivorans]; 6.17 (sequence calculation) [Sorangium cellulosum]; 6.18 (sequence calculation) [Streptomyces sp. 150FB]; 6.19 (sequence calculation) [Burkholderia gladioli]; 6.2 (sequence calculation) [Burkholderia cenocepacia]; 6.3 (sequence calculation) [Micromonospora maris]; 6.6 (sequence calculation) [Bacillus mycoides]; 6.66 (sequence calculation) [Enterobacteriaceae bacterium]; 6.76 (sequence calculation) [Burkholderia thailandensis]; 6.83 (sequence calculation) [Burkholderia mallei]; 8.19 (sequence calculation) [Yersinia intermedia]; 8.27 (sequence calculation) [Pseudomonas aeruginosa]; 8.33 (sequence calculation) [Francisella philomiragia]; 8.65 (sequence calculation) [Treponema phagedenis]; 8.8 (sequence calculation) [Serratia marcescens]; 9.06 (sequence calculation) [Micromonospora aurantiaca]; 9.07 (sequence calculation) [Yersinia aldovae]; 9.41 (sequence calculation) [Micromonospora carbonacea]; 9.62 (sequence calculation) [Gloeobacter kilaueensis]; 10.78 (sequence calculation) [Nakamurella multipartita]
Cloning: gene ADK38_11350, sequence analysis, comparisons, and phylogenetic analysis, overview. Expression as insoluble protein [Streptomyces varsoviensis]; gene ADK43_31155, sequence analysis, comparisons, and phylogenetic analysis, overview. Expression as soluble protein [Streptomyces rimosus subsp. rimosus]; gene ADK78_03330, sequence analysis, comparisons, and phylogenetic analysis, overview. Expression as soluble protein [Kitasatospora aureofaciens]; gene ADL21_28415, sequence analysis, comparisons, and phylogenetic analysis, overview. Expression as soluble protein [Streptomyces albus]; gene ADL28_40565, sequence analysis, comparisons, and phylogenetic analysis, overview. Expression as soluble protein [Streptomyces violaceusniger]; gene ADL32_23315, sequence analysis, comparisons, and phylogenetic analysis, overview. Expression as insoluble protein [Streptomyces griseus subsp. griseus]; gene AJAP_22265, sequence analysis, comparisons, and phylogenetic analysis, overview. Expression as insoluble protein [Amycolatopsis japonica]; gene AMED_0735, sequence analysis, comparisons, and phylogenetic analysis, overview. Expression as insoluble protein [Amycolatopsis mediterranei]; gene AW19_2954, sequence analysis, comparisons, and phylogenetic analysis, overview. Expression as insoluble protein [Yersinia frederiksenii]; gene BC342_33805, sequence analysis, comparisons, and phylogenetic analysis, overview. Expression as soluble protein [Streptomyces olivaceus]; gene BE15_26615, sequence analysis, comparisons, and phylogenetic analysis, overview. Expression as soluble protein [Sorangium cellulosum]; gene BG04_602, sequence analysis, comparisons, and phylogenetic analysis, overview. Expression as insoluble protein [Priestia megaterium]; gene BV96_01378, sequence analysis, comparisons, and phylogenetic analysis, overview. Expression as insoluble protein [Sphingomonas paucimobilis]; gene BXO91_01455, sequence analysis, comparisons, and phylogenetic analysis, overview. Expression as insoluble protein [Rhodococcus qingshengii]; gene BZ13_341, sequence analysis, comparisons, and phylogenetic analysis, overview. Expression as soluble protein [Francisella philomiragia]; gene Cha6605_2121, sequence analysis, comparisons, and phylogenetic analysis, overview. Expression as insoluble protein [Chamaesiphon minutus]; gene CJJ17_24065, sequence analysis, comparisons, and phylogenetic analysis, overview. Expression as insoluble protein [Gordonia polyisoprenivorans]; gene CSB93_3304, sequence analysis, comparisons, and phylogenetic analysis, overview. Expression as soluble protein [Pseudomonas aeruginosa]; gene DDY18_06460, sequence analysis, comparisons, and phylogenetic analysis, overview. Expression as soluble protein [Flavobacterium sp.]; gene DF19_10980, sequence analysis, comparisons, and phylogenetic analysis, overview. Expression as soluble protein [Streptomyces olindensis]; gene DJ90_4464, sequence analysis, comparisons, and phylogenetic analysis, overview. Expression as soluble protein [Paenibacillus macerans, Paenibacillus sp. FSL H8-457]; gene DJ93_5833, sequence analysis, comparisons, and phylogenetic analysis, overview. Expression as insoluble protein [Bacillus mycoides]; gene DM39_4274, sequence analysis, comparisons, and phylogenetic analysis, overview. Expression as soluble protein [Burkholderia cenocepacia]; gene DM48_2363, sequence analysis, comparisons, and phylogenetic analysis, overview. Expression as soluble protein [Burkholderia gladioli]; gene DR71_1130, sequence analysis, comparisons, and phylogenetic analysis, overview. Expression as insoluble protein [Corynebacterium sp.]; gene DV20_35655, sequence analysis, comparisons, and phylogenetic analysis, overview. Expression as insoluble protein [Amycolatopsis rifamycinica]; gene ERS008472_03552, sequence analysis, comparisons, and phylogenetic analysis, overview. Expression as insoluble protein [Yersinia kristensenii]; gene ERS008530_03671, sequence analysis, comparisons, and phylogenetic analysis, overview. Expression as insoluble protein [Yersinia intermedia]
Cloning: gene FG87_12610, sequence analysis, comparisons, and phylogenetic analysis, overview. Expression as soluble protein [Nocardia vulneris]; gene FM21_30765, sequence analysis, comparisons, and phylogenetic analysis, overview. Expression as insoluble protein [Streptomyces mutabilis]; gene GKIL_3644, sequence analysis, comparisons, and phylogenetic analysis, overview [Gloeobacter kilaueensis]; gene H489_0111595, sequence analysis, comparisons, and phylogenetic analysis, overview. Expression as insoluble protein [Curtobacterium flaccumfaciens]; gene HMPREF9554_01030, sequence analysis, comparisons, and phylogenetic analysis, overview. Expression as insoluble protein [Treponema phagedenis]; gene KALB_5797, sequence analysis, comparisons, and phylogenetic analysis, overview. Expression as insoluble protein [Kutzneria albida]; gene LK07_10060, sequence analysis, comparisons, and phylogenetic analysis, overview. Expression as insoluble protein [Streptomyces pluripotens]; gene LL06_17325, sequence analysis, comparisons, and phylogenetic analysis, overview. Expression as soluble protein [Hoeflea sp. BAL378]; gene LP52_09115, sequence analysis, comparisons, and phylogenetic analysis, overview. Expression as insoluble protein [Streptomonospora alba]; gene MAB_3744, sequence analysis, comparisons, and phylogenetic analysis, overview. Expression as insoluble protein [Mycobacteroides abscessus]; gene Micau_5231, sequence analysis, comparisons, and phylogenetic analysis, overview. Expression as insoluble protein [Micromonospora aurantiaca]; gene Namu_1618, sequence analysis, comparisons, and phylogenetic analysis, overview. Expression as insoluble protein [Nakamurella multipartita]; gene Nos7524_0754, sequence analysis, comparisons, and phylogenetic analysis, overview. Expression as insoluble protein [Nostoc sp. PCC 7524, Nocardia brasiliensis]; gene P354_07750, sequence analysis, comparisons, and phylogenetic analysis, overview. Expression as soluble protein [Streptomyces albulus]; gene QR77_15265, sequence analysis, comparisons, and phylogenetic analysis, overview. Expression as soluble protein [Streptomyces sp. 150FB]; gene SAMN05660733_05076, sequence analysis, comparisons, and phylogenetic analysis, overview. Expression as soluble protein [Lentzea albidocapillata]; gene Sare_3190, sequence analysis, comparisons, and phylogenetic analysis, overview. Expression as insoluble protein [Salinispora arenicola]; gene SAVERM_2604, sequence analysis, comparisons, and phylogenetic analysis, overview. Expression as soluble protein [Streptomyces avermitilis]; gene SD37_17575, sequence analysis, comparisons, and phylogenetic analysis, overview. Expression as insoluble protein [Amycolatopsis orientalis]; gene SD80_11705, sequence analysis, comparisons, and phylogenetic analysis, overview. Expression as insoluble protein [Scytonema tolypothrichoides]; gene SGM_2508, sequence analysis, comparisons, and phylogenetic analysis, overview. Expression as insoluble protein [Streptomyces griseoaurantiacus]; gene SL103_16385, sequence analysis, comparisons, and phylogenetic analysis, overview. Expression as insoluble protein [Streptomyces lydicus]; gene SNA_20280, sequence analysis, comparisons, and phylogenetic analysis, overview. Expression as soluble protein [Streptomyces natalensis]; gene Theco_3404, sequence analysis, comparisons, and phylogenetic analysis, overview. Expression as soluble protein [Thermobacillus composti]; gene TK50_20200, sequence analysis, comparisons, and phylogenetic analysis, overview. Expression as soluble protein [Micromonospora carbonacea]; gene TU94_29540, sequence analysis, comparisons, and phylogenetic analysis, overview. Expression as insoluble protein [Streptomyces cyaneogriseus subsp. noncyanogenus]; gene UK23_27830, sequence analysis, comparisons, and phylogenetic analysis, overview. Expression as insoluble protein [Lentzea aerocolonigenes]; gene VAB18032_29991, sequence analysis, comparisons, and phylogenetic analysis, overview. Expression as insoluble protein [Micromonospora maris]